Increased activation, Nuclear factor kappa B (NF-kB) leads to Increased, secretion of proinflammatory mediators
Key event relationship 2309, AOP-Wiki
Upstream event: Increased activation, Nuclear factor kappa B (NF-kB)
Downstream event: Increased, secretion of proinflammatory mediators

Part of:
- Binding to ACE2 leading to lung fibrosis (AOP 319)
- Dysregulated prolonged Toll Like Receptor 9 (TLR9) activation leading to Multi Organ Failure involving Acute Respiratory Distress Syndrome (ARDS) (AOP 377)
- Angiotensin II type 1 receptor (AT1R) agonism leading to lung fibrosis (AOP 382)